digoxin-like factors
Mus musculus, Comparative Toxicogenomics Database, MeSH C034504

Digoxin-like factors results in decreased activity of protein:
- Atp1a2 (PMID 17980562)
